Pathway figure: Anticancer mechanism of acacetin
Paper: Recent Progress on Polyphenols of Malaysian Honey and Their Molecular Mechanism Pathways in Cancer—A Comprehensive Review. Mohd Hayrie Mohd Hatta, et al. Int J Mol Sci. 2026 Apr;27(7). PMC13073754, F11
Candidate Homo sapiens genes, from OCR of the figure and alias matching: FAS, MTOR, XIAP, CDK2, CDC25C, ULK1, BAX, FAF1, FADD, STAT3, HIF1A, STAT1

Caption: (A) Anticancer mechanism of acacetin. Upregulation of specific targets/transcription factors is represented by upward-pointing arrows, and downregulation by downward-pointing arrows. Outward-pointing arrows depict the chronological order of events within the mechanism. (B) Molecular pathway of acacetin in inhibiting the migration and invasion in cancer cells. Upward arrows indicate the upregulation of targets or transcription factors, while downward arrows indicate downregulation. Arrows pointing outward show the sequence of events in this process. (C) Molecular pathway of acacetin to suppress angiogenesis. Upward arrows indicate the upregulation of targets or transcription factors, while downward arrows indicate downregulation. Arrows pointing outward show the sequence of events in this process. This figure is adapted from Singh et al. [156]
